Butanoate metabolism in Sungouiella intermedia
Subsystem of sintGEM, a genome-scale metabolic model of Sungouiella intermedia. It holds 10 reactions and 8 genes.

reaction | equation | compartment | EC | gene rule | PMID
r_0003: (R,R)-butanediol dehydrogenase | (R,R)-2,3-butanediol + NAD <-> (R)-acetoin + H+ + NADH | cytoplasm | 1.1.1.4 | YAL061W [Seq_2497] | -
r_0016: 2-aceto-2-hydroxybutanoate synthase | 2-oxobutanoate + H+ + pyruvate -> (S)-2-acetyl-2-hydroxybutanoate + CO2 | mitochondrion | 2.2.1.6 | (YCL009C [Seq_4944] and YMR108W [Seq_5498]) or YMR108W [Seq_5498] | 8972574
r_0097: acetolactate synthase | H+ + 2 pyruvate -> 2-acetyllactic acid + CO2 | mitochondrion | 2.2.1.6 | (YCL009C [Seq_4944] and YMR108W [Seq_5498]) or YMR108W [Seq_5498] | 8972574
r_0103: acetyl-CoA C-acetyltransferase | 2 acetyl-CoA <-> acetoacetyl-CoA + CoA | cytoplasm | 2.3.1.9 | YPL028W [Seq_639] | -
r_0559: hydroxymethylglutaryl CoA synthase | acetoacetyl-CoA + acetyl-CoA + H2O -> 3-hydroxy-3-methylglutaryl-CoA + CoA + H+ | cytoplasm | 2.3.3.10 | YML126C [Seq_3494] | -
r_0104: acetyl-CoA C-acetyltransferase | 2 acetyl-CoA <-> acetoacetyl-CoA + CoA | mitochondrion | 2.3.1.9 | YPL028W [Seq_639] | -
r_0560: hydroxymethylglutaryl CoA synthase | acetoacetyl-CoA + acetyl-CoA + H2O -> 3-hydroxy-3-methylglutaryl-CoA + CoA + H+ | mitochondrion | 2.3.3.10 | YML126C [Seq_3494] | -
r_0068: 4-aminobutyrate transaminase | 2-oxoglutarate + gamma-aminobutyrate -> L-glutamate + succinic semialdehyde | cytoplasm | 2.6.1.19 | YGR019W [Seq_3452] or YGR019W [Seq_3632] | 10590462
r_0469: glutamate decarboxylase | H+ + L-glutamate -> CO2 + gamma-aminobutyrate | cytoplasm | 4.1.1.15 | YMR250W [Seq_783] | 11031268
r_1023: succinate-semialdehyde dehydrogenase (NADP) | H2O + NADP(+) + succinic semialdehyde -> 2 H+ + NADPH + succinate | cytoplasm | 1.2.1.16 | YBR006W [Seq_3659] or YBR006W [Seq_4154] | 11031268